Organism: Homo sapiens
Modification: methylation

Substrates and sites (the sources may list a subunit or partner of the modifying enzyme):
1. H3C3: Lys28 [SIGNOR; PMID 24987060]

Enzyme: EED
Protein name: Polycomb protein EED